A biochemical reaction

Equation:
Isopenicillin N + Acyl-CoA + H2O <=> Penicillin + CoA + L-2-Aminoadipate

Compounds:
- H2O (C00001, H2O)
- CoA (C00010, C21H36N7O16P3S)
- Acyl-CoA (C00040, C22H35N7O17P3SR)
- Penicillin (C00395, C9H11N2O4SR)
- L-2-Aminoadipate (C00956, C6H11NO4)
- Isopenicillin N (C05557, C14H21N3O6S)

Substrate-product pairs:
- CoA / Acyl-CoA (RC00004)
- L-2-Aminoadipate / Isopenicillin N (RC00090)
- Penicillin / Isopenicillin N (RC02908)

Pathways:
- Penicillin and cephalosporin biosynthesis (map00311)
- Metabolic pathways (map01100)
- Biosynthesis of secondary metabolites (map01110)

Modules:
- Penicillin biosynthesis, aminoadipate + cycteine + valine => penicillin (M00672)

The reaction described above: acyl-CoA:isopenicillin N N-acyltransferase
KEGG reaction R06361

Enzymes:
- isopenicillin-N N-acyltransferase (EC 2.3.1.164)

Orthologs:
- isopenicillin-N N-acyltransferase (PENDE, K10852)

Comment:
- specific reaction: R04868
